Protein: TOR2
Species: Saccharomyces cerevisiae S288C
Database: Gene Ontology annotations (SGD)
Regulator gene: S000001686, phosphatidylinositol kinase-related protein kinase TOR2

Targets (2):
- YPK2 (S000004710), putative protein kinase YPK2: target of protein serine/threonine kinase activity, direct assay, PMID 16055732; target of protein serine/threonine kinase activity, mutant phenotype, PMID 16055732
- YPK1 (S000001609), serine/threonine protein kinase YPK1: target of protein serine/threonine kinase activity, direct assay, PMID 22307609
